Bupropion
Macaca fascicularis, Comparative Toxicogenomics Database, MeSH D016642

Effects on cell and tissue processes:
- Bupropion affects regulation of blood pressure, in Cardiovascular System (PMID 38692910)
- Bupropion affects regulation of heart rate, in Cardiovascular System (PMID 38692910)
